EC 2.1.2.3: phosphoribosylaminoimidazolecarboxamide formyltransferase (BRENDA) (part 1 of 4)
Reaction: 10-formyltetrahydrofolate + 5-amino-1-(5-phospho-D-ribosyl)imidazole-4-carboxamide = tetrahydrofolate + 5-formamido-1-(5-phospho-D-ribosyl)imidazole-4-carboxamide
Class: Transferases > Transferring one-carbon groups > Hydroxymethyl-, formyl- and related transferases
Synonyms: 10-formyltetrahydrofolate:5'-phosphoribosyl-5-amino-4-imidazolecarboxamide formyltransferase, 5'-phosphoribosyl-5-amino-4-imidazolecarboxamide formyltransferase, 5-amino-1-ribosyl-4-imidazolecarboxamide 5'-phosphate transformylase, 5-amino-4-imidazolecarboxamide ribonucleotide transformylase, 5-amino-4-imidazolecarboxamide ribotide formyltransferase, 5-amino-4-imidazolecarboxamide ribotide transformylase, 5-aminoimidazole-4-carboxamide ribonucleotide formyltransferase, 5-aminoimidazole-4-carboxamide ribonucleotide formyltransferase/IMP cyclohydrolase, 5-aminoimidazole-4-carboxamide ribonucleotide transformylase, 5-aminoimidazole-4-carboxamide ribonucleotide transformylase (AICAR Tfase)-inosine monophosphate cyclohydrolase, 5-aminoimidazole-4-carboxamide ribonucleotide transformylase/inosine 5'-monophosphate cyclohydrolase, 5-aminoimidazole-4-carboxamide ribonucleotide transformylase/inosine monophosphate cyclohydrolase, 5-aminoimidazole-4-carboxamide ribonucleotide-transformylase, 5-aminoimidazole-4-carboxamide ribotide transformylase-IMP cyclohydrolase, AICA ribonucleotide formyltransferase, AICA-ribotide formyltransferase, AICAR formyltransferase, AICAR TFase, AICAR transformylase, AICAR transformylase/inosine monophosphate cyclohydrolase, AICARFT, AICARFT/IMPCHase, AICARFTase, aminoimidazole-4-carboxamide ribonucleotide transformylase, aminoimidazolecarboxamide ribonucleotide transformylase, aminoimidazolecarboxamide ribotide transformylase, ATIC, Bifunctional purine biosynthesis protein, IMPCH, PurH, TM1249, ZMP formyltransferase
BRENDA pathways: purine metabolism
KEGG pathways: Biosynthesis of secondary metabolites; One carbon pool by folate; Purine metabolism
MetaCyc pathways: inosine-5'-phosphate biosynthesis I; inosine-5'-phosphate biosynthesis II

Szabados, E.; Hindmarsh, E.J.; Phillips, L.; Duggleby, R.G.; Christopherson, R.I. 5-Aminoimidazole-4-carboxamide ribotide transformylase-IMP cyclohydrolase from human CCRF-CEM leukemia cells: purification, pH dependence and inhibitors (1994), Biochemistry, 33, 14237-14245.
Organisms: Bacillus subtilis, Escherichia coli, Gallus sp., Homo sapiens
Protein: chicken; avian [Gallus sp.]; human [Homo sapiens]
Natural substrates and products: 10-formyltetrahydrofolate + 5'-phosphoribosyl-5-amino-imidazolecarboxamide <=> tetrahdrofolic acid + 5'-phosphoribosyl-5-formamido-4-imidazolecarboxamide [Bacillus subtilis, Escherichia coli]; 10-formyltetrahydrofolate + 5'-phosphoribosyl-5-amino-imidazolecarboxamide <=> tetrahdrofolic acid + 5'-phosphoribosyl-5-formamido-4-imidazolecarboxamide (de novo synthesis of purine nucleotides) [Homo sapiens, Gallus sp.]
Substrates and products: in all organisms studied to date AICARFT activity is accompanied by inosine monophosphate cyclohydrolase located on the same polypeptide encoded by the purH gene [Bacillus subtilis, Escherichia coli, Homo sapiens, Gallus sp.]; N10-formyltetrahydrofolic acid + 5-amino-4-imidazole carboxamide ribonucleotide <=> tetrahydrofolic acid + 5-formamido-4-imidazole carboxamide ribonucleotide [Bacillus subtilis, Escherichia coli, Homo sapiens, Gallus sp.]
Inhibitors (-): 4-amino-10-methylpteroylglutamic acid (methotrexate, non-competitive inhibitor) [Gallus sp., Homo sapiens]; KCl [Homo sapiens]
Specific activity: 0.00067 µmol/min/mg [Homo sapiens]
Source tissue: CCRF-CEM cell (leukemia cell, T lymphoblastoid cell line) [Homo sapiens]; liver [Homo sapiens, Gallus sp.]; MCF-7 cell (breast cancer cell) [Homo sapiens]
Subunits: dimer [Gallus sp.]; dimer (2 * 64400, deduced from nucleotide sequence of cDNA) [Homo sapiens]
Molecular weight: 64400 Da (2 * 64400, deduced from nucleotide sequence of cDNA) [Homo sapiens]
Application: medicine [Gallus sp.]; medicine (target for development of inhibitors with potential use as chemotherapeutic agents) [Homo sapiens]
Names used: 5-aminoimidazole-4-carboxamide ribotide transformylase-IMP cyclohydrolase (bifunctional enzyme) [Homo sapiens]

Rayl, E.A.; Moroson, B.A.; Beardsley, G.P. The human purH gene product, 5-aminoimidazole-4-carboxamide ribonucleotide formyltransferase/IMP cyclohydrolase. Cloning, sequencing, expression, purification, kinetic analysis, and domain mapping (1996), J. Biol. Chem., 271, 2225-2233.
Organisms: Bacillus subtilis, Escherichia coli, Salmonella enterica subsp. enterica serovar Typhimurium, Gallus sp., Homo sapiens
Protein: avian [Gallus sp.]; ATIC (P31939) (human) [Homo sapiens]
Natural substrates and products: 10-formyltetrahydrofolate + 5'-phosphoribosyl-5-amino-imidazolecarboxamide <=> tetrahdrofolic acid + 5'-phosphoribosyl-5-formamido-4-imidazolecarboxamide [Salmonella enterica subsp. enterica serovar Typhimurium, Bacillus subtilis, Escherichia coli]; 10-formyltetrahydrofolate + 5'-phosphoribosyl-5-amino-imidazolecarboxamide <=> tetrahdrofolic acid + 5'-phosphoribosyl-5-formamido-4-imidazolecarboxamide (penultimate and final steps in the de novo purine biosynthesis pathway) [Gallus sp., Homo sapiens]
Substrates and products: (6R,6S)-10-formyltetrahydrofolic acid + 5-amino-4-imidazole carboxamide ribonucleotide <=> tetrahydrofolic acid + 5-formamido-4-imidazole carboxamide ribonucleotide [Homo sapiens]; in all organisms studied to date AICARFT activity is accompanied by inosine monophosphate cyclohydrolase located on the same polypeptide encoded by the purH gene [Salmonella enterica subsp. enterica serovar Typhimurium, Bacillus subtilis, Escherichia coli, Gallus sp., Homo sapiens]; N10-formyltetrahydrofolic acid + 5-amino-4-imidazole carboxamide ribonucleotide <=> tetrahydrofolic acid + 5-formamido-4-imidazole carboxamide ribonucleotide [Salmonella enterica subsp. enterica serovar Typhimurium, Bacillus subtilis, Escherichia coli, Gallus sp., Homo sapiens]
Inhibitors (-): 4-amino-10-methylpteroylglutamic acid (methotrexate, non-competitive inhibitor) [Gallus sp., Homo sapiens]
KM: 0.0168 mM for 5-aminoimidazole-4-carboxamide ribonucleotide [Homo sapiens]; 0.0602 mM for (6R,6S)-10-formyltetrahydrofolic acid [Homo sapiens]
Specific activity: 1.19 µmol/min/mg [Homo sapiens]
Source tissue: CCRF-CEM cell (leukemia cell, T lymphoblastoid cell line) [Homo sapiens]; MCF-7 cell (breast cancer cell) [Homo sapiens]
Subunits: monomer (1 * 64425, calculated from amino acid sequence) [Homo sapiens]
Molecular weight: 64425 Da (1 * 64425, calculated from amino acid sequence) [Homo sapiens]; 64430 Da (cDNA sequencing) [Homo sapiens]; 64450 Da (electrospray mass spectroscopy) [Homo sapiens]; 65630 Da (gel filtration) [Homo sapiens]
Cloning: cloned and expressed [Salmonella enterica subsp. enterica serovar Typhimurium, Bacillus subtilis, Escherichia coli]; purH gene cloning and sequencing of cDNA [Gallus sp.]; purH gene, cloning and sequencing of cDNA, expressed in Escherichia coli [Homo sapiens]
Application: medicine [Gallus sp.]; medicine (target for development of inhibitors with potential use as chemotherapeutic agents) [Homo sapiens]
Names used: 5-aminoimidazole-4-carboxamide ribotide transformylase-IMP cyclohydrolase (bifunctional enzyme) [Homo sapiens]; AICARFT [Homo sapiens]; AICARFT/IMPCHase [Homo sapiens]

Hartman, S.C.; Buchanan, J.M. Biosynthesis of the purines. XXVI. The Identification of the formyl donors of the transformylation reactions (1959), J. Biol. Chem., 234, 1812-1816.
Organisms: Gallus sp.
Protein: chicken
Natural substrates and products: 10-formyltetrahydrofolate + 5'-phosphoribosyl-5-amino-imidazolecarboxamide <=> tetrahdrofolic acid + 5'-phosphoribosyl-5-formamido-4-imidazolecarboxamide (precursors for inosinic acid biosynthesis)
Substrates and products: in all organisms studied to date AICARFT activity is accompanied by inosine monophosphate cyclohydrolase located on the same polypeptide encoded by the purH gene; N10-formyltetrahydrofolic acid + 5-amino-4-imidazole carboxamide ribonucleotide <=> tetrahydrofolic acid + 5-formamido-4-imidazole carboxamide ribonucleotide; N5,N10-anhydroformyltetrahydrofolic acid + glycinamide ribonucleotide <=> N10-formyltetrahydrofolic acid + formylglycinamide ribonucleotide; tetrahydrofolic acid + 5-formamido-4-imidazole carboxamide ribonucleotide <=> N10-formyltetrahydrofolic acid + 5-amino-4-imidazole carboxamide ribonucleotide
Inhibitors (-): Cu2+
Stability: much less stable during storage in maleate buffer than in Tris or phosphate solutions
Storage: 2°C, if the solution of purified enzyme are stored for 3 or 4 months, a requirement for a specific formyl donor can then be shown

Patrick, T.W.; Crosbie, G.W. Specificity of 4-aminoimidazole-5-carboxamide ribotide transformylase of Escherichia coli (1971), Biochem. J., 124, 31-32.
Organisms: Escherichia coli
Protein: wild-type strain 5928, strain PA 15
Natural substrates and products: 10-formyltetrahydrofolate + 5'-phosphoribosyl-5-amino-imidazolecarboxamide <=> tetrahdrofolic acid + 5'-phosphoribosyl-5-formamido-4-imidazolecarboxamide
Substrates and products: no activity with N5,N10-methenyl analogues; in all organisms studied to date AICARFT activity is accompanied by inosine monophosphate cyclohydrolase located on the same polypeptide encoded by the purH gene; N10-formyltetrahydrofolic acid + 5-amino-4-imidazole carboxamide ribonucleotide <=> tetrahydrofolic acid + 5-formamido-4-imidazole carboxamide ribonucleotide
Inhibitors (-): N10-formyltetrahydropteroylglutamate

Iwai, K.; Fujisawa, Y.; Suzuki, N. The accumulation of 5'-phosphoribosyl-5amino-4-imidazolecarboxamide in folate-deficient pea seedlings and the enzymatic reaction in which the compound is involved (1972), Agric. Biol. Chem., 36, 398-408.
Organisms: Allium cepa, Columba sp., Daucus carota, Escherichia coli, Gallus sp., Petroselinum crispum, Pisum sativum, Spinacia oleracea, Trifolium sp.
Protein: onion [Allium cepa]; pigeon [Columba sp.]; carrot [Daucus carota]; chicken [Gallus sp.]; parsley [Petroselinum crispum]; pea, L. var. Alaska [Pisum sativum]; spinach [Spinacia oleracea]; trefoil [Trifolium sp.]
Natural substrates and products: 10-formyltetrahydrofolate + 5'-phosphoribosyl-5-amino-imidazolecarboxamide <=> tetrahdrofolic acid + 5'-phosphoribosyl-5-formamido-4-imidazolecarboxamide [Escherichia coli, Spinacia oleracea, Petroselinum crispum, Daucus carota, Allium cepa, Columba sp., Trifolium sp.]; 10-formyltetrahydrofolate + 5'-phosphoribosyl-5-amino-imidazolecarboxamide <=> tetrahdrofolic acid + 5'-phosphoribosyl-5-formamido-4-imidazolecarboxamide (de novo synthesis of purine nucleotides) [Pisum sativum, Gallus sp.]
Substrates and products: in all organisms studied to date AICARFT activity is accompanied by inosine monophosphate cyclohydrolase located on the same polypeptide encoded by the purH gene [Escherichia coli, Spinacia oleracea, Pisum sativum, Petroselinum crispum, Daucus carota, Allium cepa, Gallus sp., Columba sp., Trifolium sp.]; N10-formyltetrahydrofolic acid + 5-amino-4-imidazole carboxamide ribonucleotide <=> tetrahydrofolic acid + 5-formamido-4-imidazole carboxamide ribonucleotide [Escherichia coli, Spinacia oleracea, Pisum sativum, Petroselinum crispum, Daucus carota, Allium cepa, Gallus sp., Columba sp., Trifolium sp.]
Cofactors: N10-formyltetrahydrofolate [Pisum sativum, Gallus sp.]
Metals and ions: K+ [Gallus sp.]; K+ (essential component) [Pisum sativum]
KM: 0.031 mM for 5'-phosphoribosyl-5-amino-imidazolecarboxamide [Pisum sativum]; 0.2 mM for 10-formyltetrahydrofolate [Pisum sativum]
Specific activity: 1 unit = removal of 0.0001 mM of AICA-ribotide/0.5 ml/20 min at 37°C [Pisum sativum]
Localisation: microsome [Pisum sativum]; mitochondrion [Pisum sativum]; nucleus [Pisum sativum]
Source tissue: bulb [Allium cepa]; embryo [Pisum sativum]; leaf [Spinacia oleracea, Petroselinum crispum, Daucus carota, Trifolium sp.]; liver [Gallus sp., Columba sp.]; petiole [Spinacia oleracea, Trifolium sp.]; root [Spinacia oleracea, Allium cepa, Trifolium sp.]; seed [Pisum sativum]; seedling [Pisum sativum]
pH optimum: 7.4 [Pisum sativum]
pH range: 6.5-8.5 [Pisum sativum]
Temperature optimum: 37 °C [Pisum sativum]
Temperature range: 50 °C [Pisum sativum]
Purification: partially [Gallus sp.]
Names used: AICA-ribotide formyltransferase [Pisum sativum]

Baggott, J.E.; Krumdieck, C.L. Folylpoly-gamma-glutamates as cosubstrates of 10-formyltetrahydrofolate:5'-phosphoribosyl-5-amino-4-imidazole-carboxamide formyltransferase (1979), Biochemistry, 18, 1037-1041.
Organisms: Gallus sp.
Protein: chicken
Natural substrates and products: 10-formyltetrahydrofolate + 5'-phosphoribosyl-5-amino-imidazolecarboxamide <=> tetrahdrofolic acid + 5'-phosphoribosyl-5-formamido-4-imidazolecarboxamide; N10-formyltetrahydropteroylglutamate + 5'-phosphoribosyl-5-formamido-4-imidazole carboxamide ribonucleotide -> tetrahydropteroylglutamate + 5'-phosphoribosyl-5-formamido-4-imidazole carboxamide
Substrates and products: in all organisms studied to date AICARFT activity is accompanied by inosine monophosphate cyclohydrolase located on the same polypeptide encoded by the purH gene; N10-formyltetrahydrofolic acid + 5-amino-4-imidazole carboxamide ribonucleotide <=> tetrahydrofolic acid + 5-formamido-4-imidazole carboxamide ribonucleotide; N10-formyltetrahydropteroylglutamate + 5'-phosphoribosyl-5-formamido-4-imidazole carboxamide ribonucleotide -> tetrahydropteroylglutamate + 5'-phosphoribosyl-5-formamido-4-imidazole carboxamide ribonucleotide; N10-formyltetrahydropteroylglutamate + 5'-phosphoribosyl-5-formamino-4-imidazole carboxamide ribonucleotide -> tetrahydropteroylglutamate + 5'-phosphoribosyl-5-formamido-4-imidazole carboxamide ribonucleotide; N10-formyltetrahydropteroylheptaglutamate + 5'-phosphoribosyl-5-formamino-4-imidazole carboxamide ribonucleotide -> tetrahydropteroylglutamate + 5'-phosphoribosyl-5-formamido-4-imidazole carboxamide ribonucleotide; N10-formyltetrahydropteroylhexaglutamate + 5'-phosphoribosyl-5-formamino-4-imidazole carboxamide ribonucleotide -> tetrahydropteroylglutamate + 5'-phosphoribosyl-5-formamido-4-imidazole carboxamide ribonucleotide; N10-formyltetrahydropteroylmonoglutamate + 5'-phosphoribosyl-5-formamino-4-imidazole carboxamide ribonucleotide -> tetrahydropteroylmonoglutamate + 5'-phosphoribosyl-5-formamido-4-imidazole carboxamide ribonucleotide; N10-formyltetrahydropteroylpentaglutamate + 5'-phosphoribosyl-5-formamino-4-imidazole carboxamide ribonucleotide -> tetrahydropteroylglutamate + 5'-phosphoribosyl-5-formamido-4-imidazole carboxamide ribonucleotide; N10-formyltetrahydropteroyltetraglutamate + 5'-phosphoribosyl-5-formamino-4-imidazole carboxamide ribonucleotide -> tetrahydropteroylglutamate + 5'-phosphoribosyl-5-formamido-4-imidazole carboxamide ribonucleotide; N10-formyltetrahydropteroyltriglutamate + 5'-phosphoribosyl-5-formamino-4-imidazole carboxamide ribonucleotide -> tetrahydorpteroylglutamate + 5'-phosphoribosyl-5-formamido-4-imidazole carboxamide ribonucleotide
Metals and ions: K+ (required for maximum enzymatic activity)
KM: 0.00099 mM for N10-formyltetrahydropteroyltetraglutamate (25 mM KCl); 0.00107 mM for N10-formyltetrahydropteroyltetraglutamate (150 mM KCl); 0.00164 mM for N10-formyltetrahydropteroylhexaglutamate (25 mM KCl); 0.00165 mM for N10-formyltetrahydropteroylmonoglutamate (25 mM KCl); 0.00183 mM for N10-formyltetrahydropteroylheptaglutamate (25 mM KCl); 0.00195 mM for N10-formyltetrahydropteroylhexaglutamate (150 mM KCl); 0.00206 mM for N10-formyltetrahydropteroylpentaglutamate (150 mM KCl); 0.00256 mM for N10-formyltetrahydropteroylpentaglutamate (25 mM KCl); 0.00313 mM for N10-formyltetrahydropteroylheptaglutamate (150 mM KCl); 0.00595 mM for N10-formyltetrahydropteroyltriglutamate (150 mM KCl); 0.353 mM for N10-formyltetrahydropteroylmonoglutamate (150 mM KCl); 0.674 mM for N10-formyltetrahydropteroyltriglutamate (25 mM KCl)
Specific activity: 0.0371 µmol/min/mg
Source tissue: liver
Crystal structure: ATIC complex crystallized in monoclinic space group P2(1), a = 56.48 A, b = 107.88 A, c = 103.86 A and beta = 91.2°

Mueller, W.T.; Benkovic, S.J. On the purification and mechanism of action of 5-aminoimidazole-4-carboxamide-ribonucleotide transformylase from chicken liver (1981), Biochemistry, 20, 337-344.
Organisms: Gallus sp., Mus musculus
Protein: chicken [Gallus sp.]
Natural substrates and products: 10-formyltetrahydrofolate + 5'-phosphoribosyl-5-amino-imidazolecarboxamide <=> tetrahdrofolic acid + 5'-phosphoribosyl-5-formamido-4-imidazolecarboxamide [Mus musculus, Gallus sp.]
Substrates and products: in all organisms studied to date AICARFT activity is accompanied by inosine monophosphate cyclohydrolase located on the same polypeptide encoded by the purH gene [Mus musculus, Gallus sp.]; N10-formyltetrahydrofolic acid + 5-amino-4-imidazole carboxamide ribonucleotide <=> tetrahydrofolic acid + 5-formamido-4-imidazole carboxamide ribonucleotide [Mus musculus, Gallus sp.]
Cofactors: N10-formyltetrahydrofolate [Gallus sp.]
Specific activity: 0.856 µmol/min/mg [Gallus sp.]
Source tissue: Ehrlich ascites carcinoma cell [Mus musculus]; liver [Gallus sp.]
Purification: inosinicase activity copurifies [Gallus sp.]
Names used: AICAR TFase [Gallus sp.]

Smith, G.K.; Mueller, T.; Benkovic, P.A.; Benkovic, S.J. On the cofactor specificity of glycinamide ribonucleotide and 5-aminoimidazole-4-carboxamide ribonucleotide transformylase from chicken liver (1981), Biochemistry, 20, 1241-1245.
Organisms: Gallus sp.
Protein: chicken
Natural substrates and products: 10-formyltetrahydrofolate + 5'-phosphoribosyl-5-amino-imidazolecarboxamide <=> tetrahdrofolic acid + 5'-phosphoribosyl-5-formamido-4-imidazolecarboxamide (reduced folate cofactor requiring step of de novo purine biosynthesis)
Substrates and products: 10-formyl-8-deazafolate + 5'-phosphoribosyl-5-amino-4-imidazolecarboxamide -> 8-deazafolate + 5'-phosphoribosyl-5-formamido-4-imidazolecarboxamide; in all organisms studied to date AICARFT activity is accompanied by inosine monophosphate cyclohydrolase located on the same polypeptide encoded by the purH gene; N10-formyltetrahydrofolic acid + 5-amino-4-imidazole carboxamide ribonucleotide <=> tetrahydrofolic acid + 5-formamido-4-imidazole carboxamide ribonucleotide
KM: 0.0679 mM for 10-formyltetrahydrofolate
Source tissue: liver

Baggott, J.E.; Vaughn, W.H.; Hudson, B.B. Inhibition of 5-aminoimidazole-4-carboxamide ribotide transformylase, adenosine deaminase and 5'-adenylate deaminase by polyglutamates of methotrexate and oxidized folates and by 5-aminoimidazole-4-carboxamide riboside and ribotide (1986), Biochem. J., 236, 193-200.
Organisms: Gallus sp., Mus musculus
Protein: chicken [Gallus sp.]
Natural substrates and products: 10-formyltetrahydrofolate + 5'-phosphoribosyl-5-amino-imidazolecarboxamide <=> tetrahdrofolic acid + 5'-phosphoribosyl-5-formamido-4-imidazolecarboxamide [Mus musculus, Gallus sp.]
Substrates and products: 10-formyl-7,8-dihydropteroylpenta-gamma-glutamate + 5'-phosphoribosyl-5-amino-4-imidazolecarboxamide -> 7,8-dihydropteroylpenta-gamma-glutarate + 5'-phosphoribosyl-5-formamido-4-imidazolecarboxamide [Gallus sp.]; 10-formyl-7,8-dihydropteroylpenta-gamma-L-glutamate + 5'-phosphoribosyl-5-amino-4-imidazolecarboxamide -> dihydrofolic acid pentaglutamate + 5'-phosphoribosyl-5-formamido-4-imidazolecarboxamide [Gallus sp.]; 10-formyldihydrofolic acid pentaglutamate + 5-aminoimidazole-4-carboxamide <=> ? [Gallus sp.]; in all organisms studied to date AICARFT activity is accompanied by inosine monophosphate cyclohydrolase located on the same polypeptide encoded by the purH gene [Mus musculus, Gallus sp.]; N10-formyltetrahydrofolic acid + 5-amino-4-imidazole carboxamide ribonucleotide <=> tetrahydrofolic acid + 5-formamido-4-imidazole carboxamide ribonucleotide [Mus musculus, Gallus sp.]
Inhibitors (-): 10-formyl-5,6,7,8-tetrahydropteroylpenta-gamma-glutamate [Gallus sp.]; 10-formylfolic acid pentaglutamate (competitive inhibitor) [Gallus sp.]; 4-amino-10-methylpteroyl-gamma-glutamyl-gamma-glutamyl-gamma-glutamylglutamic acid (methotrexate polyglutamate, competitive inhibitor) [Gallus sp.]; 4-amino-10-methylpteroylglutamic acid (methotrexate, non-competitive inhibitor) [Gallus sp.]; 5-amino-4-nitroimidazole ribonucleotide [Mus musculus]; 5-formyl-5-aminoimidazole-4-carboxamide ribonucleotide [Mus musculus]; 7,8-dihydropteroylpenta-gamma-glutamate [Gallus sp.]; dihydrofolic acid pentaglutamate [Gallus sp.]; folic acid pentaglutamate (competitive inhibitor) [Gallus sp.]; methotrexate [Gallus sp.]; pteroylpenta-gamma-glutamate [Gallus sp.]
Ki: 0.00004 mM for 5-amino-4-nitroimidazole ribonucleotide [Mus musculus]; 0.00007 mM for 5-formyl-5-aminoimidazole-4-carboxamide ribonucleotide [Mus musculus]; 0.00008 mM for folic acid pentaglutamate [Gallus sp.]; 0.00014 mM for dihydrofolic acid pentaglutamate [Gallus sp.]; 0.00137 mM for 10-formylfolic acid pentaglutamate [Gallus sp.]; 0.00315 mM for methotrexate polyglutamate [Gallus sp.]; 0.075 mM for methotrexate [Gallus sp.]
KM: 0.00023 mM for tetrahydrofolic acid [Gallus sp.]; 0.00051 mM for 10-formyldihydrofolic acid pentaglutamate [Gallus sp.]
Source tissue: Ehrlich ascites carcinoma cell [Mus musculus]; liver [Gallus sp.]
Purification: partially [Gallus sp.]

Ha, T.; Morgan, S.L.; Vaughn, W.H; Eto, I.; Baggott, J.E. Detection of inhibition of 5-aminoimidazole-4-carboxamide ribotide transformylase by thioinosinic acid and azathioprine by a new colorimetric assay (1990), Biochem. J., 272, 339-342.
Organisms: Gallus sp., Homo sapiens, Mus musculus
Protein: chicken [Gallus sp.]; human [Homo sapiens]; mouse, strain MRL/lpr [Mus musculus]
Natural substrates and products: 10-formyltetrahydrofolate + 5'-phosphoribosyl-5-amino-imidazolecarboxamide <=> tetrahdrofolic acid + 5'-phosphoribosyl-5-formamido-4-imidazolecarboxamide [Mus musculus, Homo sapiens, Gallus sp.]
Substrates and products: in all organisms studied to date AICARFT activity is accompanied by inosine monophosphate cyclohydrolase located on the same polypeptide encoded by the purH gene [Mus musculus, Homo sapiens, Gallus sp.]; N10-formyltetrahydrofolic acid + 5-amino-4-imidazole carboxamide ribonucleotide <=> tetrahydrofolic acid + 5-formamido-4-imidazole carboxamide ribonucleotide [Mus musculus, Homo sapiens, Gallus sp.]
Inhibitors (-): 4-acetamidophenol [Gallus sp.]; Azathioprine (competitive inhibitor) [Gallus sp.]; Azathioprine [Mus musculus]; Ibuprofen (anti-inflammatory drug) [Gallus sp., Mus musculus]; naproxen (anti-inflammatory drug) [Gallus sp., Mus musculus]; paracetamol [Gallus sp.]; sulphalazine [Homo sapiens]; thioinosinic acid (competitive inhibitor) [Gallus sp.]; thioinosinic acid [Mus musculus]; tylenol [Gallus sp.]
Ki: 0.039 mM for thioinosinic acid [Gallus sp.]; 0.09 mM for Azathioprine [Mus musculus]; 0.11 mM for thioinosinic acid [Mus musculus]; 0.12 mM for Azathioprine [Gallus sp.]
Source tissue: liver [Homo sapiens, Gallus sp.]; lymphocyte [Homo sapiens]; peripheral blood mononuclear cell [Mus musculus, Homo sapiens]
Application: medicine [Homo sapiens, Gallus sp.]; medicine (animal model of systemic autoimmune disease) [Mus musculus]

Boger, D.L.; Haynes, N.E.; Warren, M.S.; Gooljarsingh, L.T.; Ramcharan, J.; Kitos, P.A.; Benkovic, S.J. Functionalized analogues of 5,8,10-trideazafolate as potential inhibitors of GAR Tfase or AICAR Tfase (1997), Bioorg. Med. Chem., 5, 1831-1838.
Organisms: Gallus sp.
Natural substrates and products: 10-formyltetrahydrofolate + 5'-phosphoribosyl-5-amino-imidazolecarboxamide <=> tetrahdrofolic acid + 5'-phosphoribosyl-5-formamido-4-imidazolecarboxamide (de novo synthesis of purine nucleotides)
Substrates and products: in all organisms studied to date AICARFT activity is accompanied by inosine monophosphate cyclohydrolase located on the same polypeptide encoded by the purH gene; N10-formyltetrahydrofolic acid + 5-amino-4-imidazole carboxamide ribonucleotide <=> tetrahydrofolic acid + 5-formamido-4-imidazole carboxamide ribonucleotide
Inhibitors (-): (2RS)-N-[4-{1-(acetamideoxy)-3-(2-amino-3,4-dihydro-4-oxo-quinazolin-6-yl)prop-2-yl}benzoyl]-L-glutamic acid; (2RS)-N-[4-{1-(acetoxy)-3-(2-amino-3,4-dihydro-4-oxo-quinazolin-6-yl)prop-2-yl}benzoyl]-L-glutamic acid; (2RS)-N-[4-{3-(2-amino-3,4-dihydro-4-oxo-quinazolin-6-yl)-1,1-(dimethoxy)prop-2-yl}benzoyl]-L-glutamic acid; (2RS)-N-[4-{3-(2-amino-3,4-dihydro-4-oxo-quinazolin-6-yl)-1-(1,1-bromoacetoxy)prop-2-yl}benzoyl]-L-glutamic acid; (2RS)-N-[4-{3-(2-amino-3,4-dihydro-4-oxo-quinazolin-6-yl)-1-(1,1-dimethoxyacetoxy)prop-2-yl}benzoyl]-L-glutamic acid; (2RS)-N-[4-{3-(2-amino-3,4-dihydro-4-oxo-quinazolin-6-yl)-1-(ethoxalyoxy) prop-2-yl}benzoyl]-L-glutamic acid; (2RS)-N-[4-{3-(2-amino-3,4-dihydro-4-oxo-quinazolin-6-yl)-1-(formyloxy)prop-2-yl}benzoyl]-L-glutamic acid; (2RS)-N-[4-{3-(2-amino-3,4-dihydro-4-oxo-quinazolin-6-yl)-1-(hydroxy)prop-2-yl}benzoyl]-L-glutamic acid; (2RS)-N-[4-{3-(2-amino-3,4-dihydro-4-oxo-quinazolin-6-yl)-1-(pyruvoyloxy)prop-2-yl}benzoyl]-L-glutamic acid; 10-formyl-5,8,10-trideazafolate

Sugita, T.; Aya, H.; Ueno, M.; Ishizuka, T.; Kawashima, K. Characterization of molecularly cloned human 5-aminoimidazole-4-carboxamide ribonucleotide transformylase (1997), J. Biochem., 122, 309-313.
Organisms: Bacillus subtilis, Salmonella enterica subsp. enterica serovar Typhimurium, Homo sapiens
Protein: human [Homo sapiens]
Natural substrates and products: 10-formyltetrahydrofolate + 5'-phosphoribosyl-5-amino-imidazolecarboxamide <=> tetrahdrofolic acid + 5'-phosphoribosyl-5-formamido-4-imidazolecarboxamide [Salmonella enterica subsp. enterica serovar Typhimurium, Bacillus subtilis]; 10-formyltetrahydrofolate + 5'-phosphoribosyl-5-amino-imidazolecarboxamide <=> tetrahdrofolic acid + 5'-phosphoribosyl-5-formamido-4-imidazolecarboxamide (penultimate and final steps in the de novo purine biosynthesis pathway) [Homo sapiens]
Substrates and products: in all organisms studied to date AICARFT activity is accompanied by inosine monophosphate cyclohydrolase located on the same polypeptide encoded by the purH gene [Salmonella enterica subsp. enterica serovar Typhimurium, Bacillus subtilis, Homo sapiens]; N10-formyltetrahydrofolic acid + 5-amino-4-imidazole carboxamide ribonucleotide <=> tetrahydrofolic acid + 5-formamido-4-imidazole carboxamide ribonucleotide [Salmonella enterica subsp. enterica serovar Typhimurium, Bacillus subtilis, Homo sapiens]
Inhibitors (-): 4-amino-10-methylpteroylglutamic acid (methotrexate, non-competitive inhibitor) [Homo sapiens]; dihydrofolic acid pentaglutamate [Homo sapiens]
Source tissue: CCRF-CEM cell (leukemia cell, T lymphoblastoid cell line) [Homo sapiens]; HeLa cell (cervical carcinoma cell line) [Homo sapiens]; Hep-G2 cell (hepatocellular carcinoma cell line) [Homo sapiens]; liver [Homo sapiens]; placenta [Homo sapiens]
Molecular weight: 65000 Da (recombinant enzyme, SDS-PAGE) [Homo sapiens]
Cloning: cloned from a placenta cDNA library, overproduced in Escherichia coli [Homo sapiens]
Application: medicine (target for development of inhibitors with potential use as chemotherapeutic agents) [Homo sapiens]

Reyes, V.M.; Greasley, S.E.; Stura, E.A.; Beardsley, G.P.; Wilson, I.A. Crystallization and preliminary crystallographic investigations of avian 5-aminoimidazole-4-carboxamide ribonucleotide transformylase-inosine monophosphate cyclohydrolase expressed in Escherichia coli (2000), Acta Crystallogr. Sect. D, 56, 1051-1054.
Organisms: Gallus sp.
Protein: avian
Natural substrates and products: 10-formyltetrahydrofolate + 5'-phosphoribosyl-5-amino-imidazolecarboxamide <=> tetrahdrofolic acid + 5'-phosphoribosyl-5-formamido-4-imidazolecarboxamide (penultimate and final steps in the de novo purine biosynthesis pathway)
Substrates and products: in all organisms studied to date AICARFT activity is accompanied by inosine monophosphate cyclohydrolase located on the same polypeptide encoded by the purH gene; N10-formyltetrahydrofolic acid + 5-amino-4-imidazole carboxamide ribonucleotide <=> tetrahydrofolic acid + 5-formamido-4-imidazole carboxamide ribonucleotide
Crystal structure: ATIC complex crystallized in monoclinic space group P2(1), a = 56.48 A, b = 107.88 A, c = 103.86 A and beta = 91.2°; crystallized in a binary complex with methotrexate, single crystal at 96 K to 2.3 A resolution, monoclinic crystals, space group P2(1), with unit-cell dimensions a = 65.17, B = 105.93, c= 103.47 A, beta = 108.27 degrees
Purification: recombinant avian ATIC, purified from E. coli expression system
Application: medicine (attractive anticancer target)
Names used: 5-aminoimidazole-4-carboxamide ribonucleotide transformylase (AICAR Tfase)-inosine monophosphate cyclohydrolase; ATIC; IMPCH

Wall, M.; Shim, J.H.; Benkovic, S.J. Human AICAR transformylase: Role of the 4-Carboxamide of AICAR in binding and catalysis (2000), Biochemistry, 39, 11303-11311.
Organisms: Escherichia coli, Homo sapiens
Protein: human [Homo sapiens]
Natural substrates and products: 10-formyltetrahydrofolate + 5'-phosphoribosyl-5-amino-imidazolecarboxamide <=> tetrahdrofolic acid + 5'-phosphoribosyl-5-formamido-4-imidazolecarboxamide [Escherichia coli, Homo sapiens]
Substrates and products: 10-formyltetrahydrofolate + 5-amino-imidazole-4-thiocarboxamide ribonucleotide -> tetrahydrofolate + 6-mercaptopurine ribonucleotide [Homo sapiens]; in all organisms studied to date AICARFT activity is accompanied by inosine monophosphate cyclohydrolase located on the same polypeptide encoded by the purH gene [Escherichia coli, Homo sapiens]; N10-formyltetrahydrofolic acid + 5-amino-4-imidazole carboxamide ribonucleotide <=> tetrahydrofolic acid + 5-formamido-4-imidazole carboxamide ribonucleotide [Escherichia coli, Homo sapiens]
Cofactors: 10-formyldihydrofolate [Homo sapiens]; 10-formylfolate [Homo sapiens]; N10-formyltetrahydrofolate [Homo sapiens]
Inhibitors (-): 4-N-allyl-5-aminoimidazole-4-carboxamide ribonucleotide [Homo sapiens]; 4-N-methyl-5-aminoimidazole-4-carboxamide ribonucleotide [Homo sapiens]; 5'-phosphoribosyl-5-formamido-4-imidazolecarboxamide (product inhibitor) [Homo sapiens]; 5-amino-1-beta-D-ribofuranosylimidazole 5'-phosphate [Homo sapiens]; 5-amino-1-beta-D-ribofuranosylimidazole-4-carbonitrile 5'-phosphate [Homo sapiens]; 5-amino-1-beta-D-ribofuranosylimidazole-4-carboxamidoxime 5'-phosphate [Homo sapiens]; 5-amino-1-beta-D-ribofuranosylimidazole-4-carboxylate 5'-phosphate [Homo sapiens]; 5-amino-4-nitro-1-beta-D-ribofuranosylimidazole 5'-phosphate [Homo sapiens]; 5-formyl-5-aminoimidazole-4-carboxamide ribonucleotide [Homo sapiens]; AMP [Homo sapiens]; XMP [Homo sapiens]
Ki: 0.0004 mM for 5-formyl-5-aminoimidazole-4-carboxamide ribonucleotide [Homo sapiens]; 0.0007 mM for 5-amino-4-nitroimidazole ribonucleotide [Homo sapiens]; 0.0007 mM for 5-amino-4-nitro-1-beta-D-ribofuranosylimidazole 5'-phosphate [Homo sapiens]; 0.0012 mM for XMP [Homo sapiens]; 0.006 mM for 5-amino-1-beta-D-ribofuranosylimidazole 5'-phosphate [Homo sapiens]; 0.01 mM for 5-amino-1-beta-D-ribofuranosylimidazole-4-carboxylate 5'-phosphate [Homo sapiens]; 0.026 mM for 5-amino-1-beta-D-ribofuranosylimidazole-4-carbonitrile 5'-phosphate [Homo sapiens]; 0.027 mM for AMP [Homo sapiens]
KM: 0.0009 mM for 5-amino-imidazole-4-thiocarboxamide ribonucleotide (10-formyldihydrofolate as cofactor) [Homo sapiens]; 0.0015 mM for 5-aminoimidazole-4-carboxamide ribonucleotide (10-formyldihydrofolate as cofactor) [Homo sapiens]; 0.0019 mM for 5-aminoimidazole-4-carboxamide ribonucleotide (10-formyltetrahydrofolate as cofactor) [Homo sapiens]; 0.01 mM for 5-aminoimidazole-4-carboxamide ribonucleotide [Homo sapiens]
Application: medicine (target for development of inhibitors with potential use as chemotherapeutic agents) [Homo sapiens]